Organism: Bacillus anthracis

Sub-pathway: D-ribose 5-phosphate from D-ribulose 5-phosphate (non-oxidative stage)
Step 1 of 1: Ribose-5-phosphate isomerase A, gene rpiA (BA_2791), UniProt Q81PL1, EC 5.3.1.6
  aldehydo-D-ribose 5-phosphate = D-ribulose 5-phosphate [RHEA:14657]
  Function: Catalyzes the reversible conversion of ribose-5-phosphate to ribulose 5-phosphate.
  Evidence for the pathway: by sequence model

Sub-pathway: D-glyceraldehyde 3-phosphate and beta-D-fructose 6-phosphate from D-ribose 5-phosphate and D-xylulose 5-phosphate (non-oxidative stage)
Step 2 of 3: Transaldolase 1, gene tal1 (BA_0670), UniProt Q81V33, EC 2.2.1.2
  D-sedoheptulose 7-phosphate + D-glyceraldehyde 3-phosphate = D-erythrose 4-phosphate + beta-D-fructose 6-phosphate [RHEA:17053]
  Location: Cytoplasm
  Function: Transaldolase involved in the non-oxidative phase in the pentose phosphate pathway. Catalyzes the reversible conversion of sedoheptulose-7-phosphate and D-glyceraldehyde 3-phosphate into erythrose-4-phosphate and beta-D-fructose 6-phosphate. Transaldolase is important for the balance of metabolites in the pentose-phosphate pathway.
  Evidence for the pathway: by sequence model
Step 2 of 3: Transaldolase 2, gene tal2 (BA_3430), UniProt Q81MY9, EC 2.2.1.2
  D-sedoheptulose 7-phosphate + D-glyceraldehyde 3-phosphate = D-erythrose 4-phosphate + beta-D-fructose 6-phosphate [RHEA:17053]
  Location: Cytoplasm
  Function: Transaldolase involved in the non-oxidative phase in the pentose phosphate pathway. Catalyzes the reversible conversion of sedoheptulose-7-phosphate and D-glyceraldehyde 3-phosphate into erythrose-4-phosphate and beta-D-fructose 6-phosphate. Transaldolase is important for the balance of metabolites in the pentose-phosphate pathway.
  Evidence for the pathway: by sequence model

Pathway: pentose phosphate pathway (carbohydrate degradation) in Bacillus anthracis.
